Organism: Rhodopseudomonas palustris (strain ATCC BAA-98 / CGA009)

Sub-pathway: riboflavin from 2-hydroxy-3-oxobutyl phosphate and 5-amino-6-(D-ribitylamino)uracil
Step 1 of 2: 6,7-dimethyl-8-ribityllumazine synthase 1, gene ribH1 (RPA2728), UniProt P61726, EC 2.5.1.78
  (2S)-2-hydroxy-3-oxobutyl phosphate + 5-amino-6-(D-ribitylamino)uracil = 6,7-dimethyl-8-(1-D-ribityl)lumazine + phosphate + 2 H2O + H(+) [RHEA:26152]
  Evidence for the pathway: by sequence model
Step 1 of 2: 6,7-dimethyl-8-ribityllumazine synthase 2, gene ribH2 (RPA4363), UniProt P61727, EC 2.5.1.78
  (2S)-2-hydroxy-3-oxobutyl phosphate + 5-amino-6-(D-ribitylamino)uracil = 6,7-dimethyl-8-(1-D-ribityl)lumazine + phosphate + 2 H2O + H(+) [RHEA:26152]
  Function: Catalyzes the formation of 6,7-dimethyl-8-ribityllumazine by condensation of 5-amino-6-(D-ribitylamino)uracil with 3,4-dihydroxy-2-butanone 4-phosphate. This is the penultimate step in the biosynthesis of riboflavin.
  Evidence for the pathway: by sequence model

Pathway: riboflavin biosynthesis (cofactor biosynthesis) in Rhodopseudomonas palustris (strain ATCC BAA-98 / CGA009).
